Retina homeostasis enabled by park7 Drer
Organism: Danio rerio
Type: Gene Ontology causal activity model
Gene products: park7

Activities:
1. activity of park7 [mutant phenotype: PMID 34942966]
   is causally upstream of or within retina homeostasis [mutant phenotype: PMID 34942966]
Other statements:
- molecular_function
- park7
- retina homeostasis